TSEN34
Organism: Homo sapiens
Identifier: Q9BSV6
Protein name: tRNA-splicing endonuclease subunit Sen34

Regulation collected from pathway and interaction resources:
Binding partners, no direction known: TSEN15 [HINT, HPRD; PMID 33961781, 34584079, 37028420, 37231152, 37231153, 37770519, 15109492]

Intercellular roles and location: intracellular